Reaction: CO2 (MNXM13) + pentane-1,2,3,5-tetracarboxylic acid (MNXM588955) = hexane-6-keto-1,3,4,6-tetracarboxylate (MNXM526252) + H2O (WATER)
Not balanced or not checked.

The same reaction in each source database:
- ModelSEED: CO2 + 2 H+ + pentane-1,3,4,5-tetracarboxylate = H2O + hexane-6-keto-1,3,4,6-tetracarboxylate

Names: RXN-8115.c

Source identifiers: ModelSEED rxn24624
MetaNetX MNXR177079
